(Z)-2-Methylpropanal oxime + NADPH + H+ + Oxygen <=> Acetone cyanohydrin + NADP+ + 2 H2O
KEGG reaction R10038

Equation:
(Z)-2-Methylpropanal oxime + NADPH + H+ + Oxygen <=> Acetone cyanohydrin + NADP+ + 2 H2O

Compounds:
  H2O (C00001, H2O)
  NADPH (C00005, C21H30N7O17P3)
  NADP+ (C00006, C21H29N7O17P3)
  Oxygen (C00007, O2)
  H+ (C00080, H)
  Acetone cyanohydrin (C02659, C4H7NO)
  (Z)-2-Methylpropanal oxime (C20315, C4H9NO)

Substrate-product pairs:
  NADPH / NADP+ (RC00001)
  Acetone cyanohydrin / (Z)-2-Methylpropanal oxime (RC03032)

Pathways:
  Cyanoamino acid metabolism (map00460)
  Biosynthesis of secondary metabolites (map01110)

Comment:
  CYP736A2
